malonyl-CoA-ACP transacylase (Malonyl CoA-acyl carrier protein transacylase, fabD, UniProt P0AAI9)

Organism: Escherichia coli K-12
EC: 2.3.1.39

Function
Involved in transferase activity. Malonyl-CoA + [acyl-carrier-protein] = CoA + malonyl-[acyl-carrier-protein].

Reactions catalysed
Malonyl-CoA + a holo-[acyl-carrier protein]  => Coenzyme A + a malonyl-[acp]
Malonyl-CoA + a holo-[acyl-carrier protein] => Coenzyme A + a malonyl-[acp]